Acrothecium robustum Drug Metabolism (SMP0128680)

Organism: Homo sapiens
Category: Metabolic

Compounds and other labels in the diagram:
Amino acids; Protein